Ubiquinone biosynthesis in Ectopseudomonas mendocina (strain ymp) (Pseudomonas mendocina)

Class: Cofactor biosynthesis

Member: 3-demethoxyubiquinol 3-hydroxylase, gene coq7 (Pmen_3941), UniProt A4XZC2, EC 1.14.99.60
  a 5-methoxy-2-methyl-3-(all-trans-polyprenyl)benzene-1,4-diol + AH2 + O2 = a 3-demethylubiquinol + A + H2O [RHEA:50908]
  Cofactors: Fe cation
  Location: Cell membrane; Peripheral membrane protein
  Function: Catalyzes the hydroxylation of 2-nonaprenyl-3-methyl-6-methoxy-1,4-benzoquinol during ubiquinone biosynthesis.
  Evidence for the pathway: by sequence model
Member: 4-hydroxybenzoate octaprenyltransferase, gene ubiA (Pmen_4409), UniProt A4Y0P0, EC 2.5.1.39
  all-trans-octaprenyl diphosphate + 4-hydroxybenzoate = 4-hydroxy-3-(all-trans-octaprenyl)benzoate + diphosphate [RHEA:27782]
  Cofactors: Mg(2+)
  Location: Cell inner membrane; Multi-pass membrane protein
  Function: Catalyzes the prenylation of para-hydroxybenzoate (PHB) with an all-trans polyprenyl group. Mediates the second step in the final reaction sequence of ubiquinone-8 (UQ-8) biosynthesis, which is the condensation of the polyisoprenoid side chain with PHB, generating the first membrane-bound Q intermediate 3-octaprenyl-4-hydroxybenzoate.
  Evidence for the pathway: by sequence model
Member: 3-octaprenyl-4-hydroxybenzoate carboxy-lyase, gene ubiD (Pmen_0310), UniProt A4XP18, EC 4.1.1.98
  a 4-hydroxy-3-(all-trans-polyprenyl)benzoate + H(+) = a 2-(all-trans-polyprenyl)phenol + CO2 [RHEA:41680]
  Cofactors: prenylated FMN, Mn(2+)
  Location: Cell membrane; Peripheral membrane protein
  Function: Catalyzes the decarboxylation of 3-octaprenyl-4-hydroxy benzoate to 2-octaprenylphenol, an intermediate step in ubiquinone biosynthesis.
  Evidence for the pathway: by sequence model
Member: Ubiquinone/menaquinone biosynthesis C-methyltransferase UbiE, gene ubiE (Pmen_0523), UniProt A4XPM7, EC 2.1.1.163, 2.1.1.201
  a 2-demethylmenaquinol + S-adenosyl-L-methionine = a menaquinol + S-adenosyl-L-homocysteine + H(+) [RHEA:42640]
  a 2-methoxy-6-(all-trans-polyprenyl)benzene-1,4-diol + S-adenosyl-L-methionine = a 5-methoxy-2-methyl-3-(all-trans-polyprenyl)benzene-1,4-diol + S-adenosyl-L-homocysteine + H(+) [RHEA:28286]
  Function: Methyltransferase required for the conversion of demethylmenaquinol (DMKH2) to menaquinol (MKH2) and the conversion of 2-polyprenyl-6-methoxy-1,4-benzoquinol (DDMQH2) to 2-polyprenyl-3-methyl-6-methoxy-1,4-benzoquinol (DMQH2).
  Evidence for the pathway: by sequence model
Regulator: Probable protein kinase UbiB, gene ubiB (Pmen_0521), UniProt A4XPM5, EC 2.7.-.-
  Location: Cell inner membrane; Multi-pass membrane protein
  Function: Is probably a protein kinase regulator of UbiI activity which is involved in aerobic coenzyme Q (ubiquinone) biosynthesis.
